RXRA-SNW1-VDR complex
Homo sapiens, CORUM

SNW1 selectively binds to the RXRA-VDR heterodimer in a ligand-dependent manner.

Functions: nucleus; positive regulation of DNA-templated transcription; cellular response to vitamin D
Drugs: Using VDRE1-TATA-GH reporter gene experiments in COS-7 cells, it was shown that vitamin D3 increases the activity of the RXRA-SNW1-VDR complex (PMID: 11514567).
Cell line: in vitro
Purification: glutathione s tranferase tag
Reference: PMID 11514567

Subunits (3):
- RXRA (retinoid X receptor alpha): Retinoic acid receptor RXR-alpha
- SNW1 (SNW domain containing 1): SNW domain-containing protein 1
- VDR (vitamin D receptor): Vitamin D3 receptor
